Organism: Mus musculus
Source: iPTMnet
Note: the organism is that of the substrates

Substrates (phosphorylation sites) (1):
- Mapkapk5 (MAP kinase-activated protein kinase 5): T182 (UniProt); PMID 15538386

Enzyme: MAPK4
